# Pimethixene Drug Metabolism (SMP0130873, PW132541)

Organism: Homo sapiens
Category: Metabolic

## Summary
Pimethixene is a drug that is not metabolized by the human body as determined by current research and biotransformer analysis. Pimethixene passes through the liver and is then excreted from the body mainly through the kidney.

## Proteins
Solute carrier organic anion transporter family member 1B1 (SLCO1B1, Q9Y6L6)

## Compounds and other labels in the diagram
Liver; Pimethixene

## References
PMID 29126136, PMID 10358072, PMID 10601278, PMID 10644574